Reaction: thiamine diphosphate (MNXM256) [side 1] = thiamine diphosphate (MNXM256) [side 2]
Mass and charge balanced. Transport between compartments.

The same reaction in each source database:
- BiGG: Thiamine diphosphate [model boundary] = Thiamine diphosphate [cytosol]
- BiGG: Thiamine diphosphate [model boundary] = Thiamine diphosphate [extracellular]
- BiGG: Thiamine diphosphate [mitochondrion] = Thiamine diphosphate [cytosol]
- BiGG: Thiamine diphosphate [chloroplast] = Thiamine diphosphate [cytosol]
- Rhea: thiamine diphosphate(out) = thiamine diphosphate(in)
- ModelSEED: TPP [inside] = TPP [outside]
- ModelSEED: TPP [outside] = TPP [inside]

Names: Thiamin pyrophosphate demand; Thiamine diphosphate exchange; Thiamine diphosphate transport mitochondria; Thiamine diphosphate transport from the cytosol to the plastid; thiamine diphosphate transport  (Mitochondrial membrane); TRANS-RXNBWI-7.cm; thiamin diphosphate transport; thiamine diphosphate transport; thiamine pyrophosphate carrier 1; thiamine diphosphate transport (Plastidial membrane); TRANS-RXNBWI-8.cd; TR_met1143_c_g; thiamin diphosphate transport (Plasma membrane); TRANS-RXNBWI-10.ce; thiamine diphosphate transport (Peroxisomal membrane); TRANS-RXNBWI-9.cx

Source identifiers: BiGG DM_thmpp_c, BiGG EX_thmpp_e, BiGG THMPPt2m, BiGG THMPPt_h, Rhea 75471, ModelSEED rxn13096, ModelSEED rxn32561, ModelSEED rxn32566, ModelSEED rxn38725, ModelSEED rxn38805
MetaNetX MNXR146544
